# ELMO1-DOCK2 complex

Organism: Homo sapiens

## Subunits
Dedicator of cytokinesis protein 2 (DOCK2, UniProt Q92608). Involved in cytoskeletal rearrangements required for lymphocyte migration in response of chemokines. Activates RAC1 and RAC2 small GTPases, probably by functioning as a guanine nucleotide exchange factor (GEF), which exchanges bound GDP for free GTP. May also participate in IL2 transcriptional activation via the activation of RAC2
Engulfment and cell motility protein 1 (ELMO1, UniProt Q92556). Involved in cytoskeletal rearrangements required for phagocytosis of apoptotic cells and cell motility. Acts in assocation with DOCK1 and CRK. Was initially proposed to be required in complex with DOCK1 to activate Rac Rho small GTPases. May enhance the guanine nucleotide exchange factor (GEF) activity of DOCK1